Pathway figure: Long Non Coding RNA Based Regulation of Cerebrovascular Endothelium
Paper: Long Non Coding RNA Based Regulation of Cerebrovascular Endothelium. Samatha Mathew, et al. Front Genet. 2022;13:834367. PMC9043600, F1
Text mining of the figure suggests these Homo sapiens genes: MIAT, MEG3, HOTAIR, XIST, TUG1, NEAT1, LINC00174, BCL2, SNHG16, BAX, MALAT1, ULK2, PVT1, PAK1, ATG7, STAT3, SNHG3, VEGFA, SNHG1, SNHG15, MEG8, HIF1A

Caption: LncRNAs regulating cellular processes in cerebrovascular endothelial cells. The cerebrovascular endothelial cells of the neurovascular unit are governed by signaling pathways that respond to distinct cues from luminal and abluminal sides. Several lncRNAs have been discovered to regulate the protein coding gene players in cerebrovascular endothelial cells at post-transcriptional and post-translational levels within the signaling involving tight junction turn over, VEGF pathway, PI3K-Akt pathway, STAT3 activation, autophagy and apoptosis. LncRNAs are mentioned in yellow font in the figure; the ones in boxes negatively regulate their cognate pathways, while the rest have a positive role in their cognate pathways. All the references to the mentioned lncRNAs can be found in .
